GET1 (Homo sapiens): relations recorded in Comparative Toxicogenomics Database
This database curates links between chemicals and genes. Its gene-to-gene pairs are inferred by rule, often only because both genes are linked to the same chemical, so the cited papers may not show a direct effect.

GET1 has its expression controlled by INS [PMID 28628672].
GET1 is affected by 2-methylcholine [PMID 21179406]; 2-palmitoylglycerol [PMID 37199045]; 3-isobutyl-1-methyl-7H-xanthine [PMID 28628672]; 5-aza-2'-deoxycytidine [PMID 19151715, 23300844]; Arsenic [PMID 25304211]; N(alpha)-methyl-L-tryptophan [PMID 31054353]; aflatoxin B1 [PMID 27153756]; all-trans-retinoic acid [PMID 33167477]; azoxystrobin [PMID 33512557]; benzo[a]pyrene [PMID 21632981]; bisphenol A [PMID 28628672]; cisplatin [PMID 23300844]; cobalt dichloride [PMID 19376846]; copper(II) sulfate [PMID 19549813]; cyclosporin A [PMID 20106945, 25562108]; dexamethasone [PMID 28628672]; dicrotophos [PMID 28302478]; dieldrin [PMID 31068361]; doxorubicin [PMID 29803840]; hydrogen peroxide [PMID 21179406]; indometacin [PMID 28628672]; ivermectin [PMID 32959892]; lead(0) [PMID 19921347]; leflunomide [PMID 28988120]; lycopene [PMID 16886892].
GET1 is affected by perfluorononanoic acid [PMID 25812627]; perfluorooctanoic acid [PMID 25812627]; quercetin [PMID 21632981]; rotenone [PMID 33512557]; temozolomide [PMID 31758290]; urethane [PMID 28818685]; valproic acid [PMID 17292431, 25979313, 28001369, 29154799].